Caption: Diverse biological pathways responsible for the carcinogenic potential of PAHs. (1) the cytochrome P450 1A1/1B1 with epoxide hydrolase pathway (CYP/EH), (2) the peroxidase-mediated CYP pathway, and (3) the aldo-keto reductase (AKR) pathway
Paper: Toward Explainable
Carcinogenicity Prediction: An
Integrated Cheminformatics Approach and Consensus Framework for Possibly
Carcinogenic Chemicals. Huynh Anh Duy, et al. J Chem Inf Model. 2025 Sep 12;65(19). PMC12529778, F19
Pathway figure: Diverse biological pathways responsible for the carcinogenic potential of PAHs
